Pathway figure: An alternative splicing‐driven oncogenic pathway in HGG
Paper: Alternative Splicing of Exon 23a in Neurofibromatosis Type 1 Pre‐mRNA: Its Contribution to the Protein Structure and Function of Neurofibromin. Annabelle G. Elsner Pacheco, et al. Wiley Interdiscip Rev RNA. 2025 Aug 14;16(4). PMC12352984, F5
Candidate Homo sapiens genes, from OCR of the figure and alias matching: REST

Caption: An alternative splicing‐driven oncogenic pathway in HGG. The diagram depicts how alternative splicing of NF1 exon 23a is regulated in HGG (right), as opposed to what happens to the normal brain (left), that contribute to the increased RAS/MAPK activity. In HGG, expression of the transcription silencer REST is increased, which leads to down‐regulations of CELF and ELAVL proteins, two groups of negative regulators of exon 23a inclusion. As a result, exon 23a is switched from predominate inclusion to skipping, which activates the RAS/MAPK pathway
